Organism: Homo sapiens

Receptors in cell-cell communication lists:
IL10RA (Interleukin-10 receptor subunit alpha): listed by Cellinker (via LIANA), HPMR (via LIANA)
IFNAR1 (Interferon alpha/beta receptor 1): listed by Cellinker (via LIANA)
IFNLR1 (Interferon lambda receptor 1): listed by HPMR (via LIANA)

Ligand: IL10RB
Protein name: Interleukin-10 receptor subunit beta